MNXR175375: corticosterone 18-monooxygenase

Reaction: 18-hydroxycorticosterone (MNXM1519) + Oxidized-ferredoxins (MNXM588581) + H2O (WATER) = Reduced-ferredoxins (MNXM681091) + corticosterone (MNXM730568) + O2 (MNXM735438)
Not balanced or not checked.
Compounds:
- 18-hydroxycorticosterone (MNXM1519; chebi:16485), C21H30O5, charge 0, SMILES C[C@]12CCC(=O)C=C1CC[C@@H]1[C@@H]2[C@@H](O)C[C@]2(CO)[C@@H](C(=O)CO)CC[C@@H]12
- Oxidized-ferredoxins (MNXM588581; seedM:cpd27757), Fe2S2*8, charge 6, SMILES [*][*][Fe+3]1([*][*])S[Fe+3]([*][*])([*][*])S1
- H2O (WATER; mnx:WATER), H2O, charge 0, SMILES [H]O[H]
- Reduced-ferredoxins (MNXM681091; seedM:cpd28082), Fe2S2*8, charge 5, SMILES [*][*][Fe+2]1([*][*])S[Fe+3]([*][*])([*][*])S1
- corticosterone (MNXM730568; chebi:16827), C21H30O4, charge 0, SMILES C[C@]12C[C@H](O)[C@H]3[C@@H](CCC4=CC(=O)CC[C@@]43C)[C@@H]1CC[C@@H]2C(=O)CO
- O2 (MNXM735438; chebi:15379), O2, charge 0, SMILES O=O
EC numbers: 1.14.15.5 (corticosterone 18-monooxygenase)

The same reaction in each source database:
- ModelSEED rxn19326 (corticosterone 18-monooxygenase; CORTICOSTERONE-18-MONOOXYGENASE-RXN.c; corticosterone 18-hydroxylase; corticosterone methyl oxidase; corticosterone,reduced-adrenal-ferredoxin:oxygen oxidoreductase (18-hydroxylating)): O2 + 2 H+ + Corticosterone + Reduced-ferredoxins = H2O + 18-Hydroxycorticosterone + Oxidized-ferredoxins
